Kinetic measurements of one enzymatic reaction
Aspergillus fumigatus: mannan endo-1,4-beta-mannosidase (EC 3.2.1.78). Source: Purification and characterization of two forms of endo-beta-1,4-mannanase from a thermotolerant fungus, Aspergillus fumigatus IMI 385708 (formerly Thermomyces lanuginosus IMI 158749) (PMID 15541293).
  - forward direction; pH 4.5, 50 °C; Km(Galactomannan) 3.07 mg/ml, Vmax 0.03225 mol s^-1 g^-1, kcat/Km(Galactomannan) 630 l g^-1 s^-1, kcat 1935 s^-1
  - forward direction; pH 4.5, 50 °C; Vmax 0.03565 mol s^-1 g^-1, Km(Galactomannan) 3.12 mg/ml, kcat/Km(Galactomannan) 720 l g^-1 s^-1, kcat 2246 s^-1
Bacillus subtilis: mannan endo-1,4-beta-mannosidase (EC 3.2.1.78), Q5PSP8. Source: From structure to function: insights into the catalytic substrate specificity and thermostability displayed by Bacillus subtilis mannanase BCman (PMID 18455734).
  - forward direction; recombinant; pH 7, 37 °C; Km(Galactomannan) 10.2 mg/ml, kcat/Km(Galactomannan) 6 g/(l s, kcat 61.2 s^-1
  - forward direction
Hordeum vulgare: mannan endo-1,4-beta-mannosidase (EC 3.2.1.78), Q2I011. Source: Hydrolysis of (1,4)-beta-D-mannans in barley (Hordeum vulgare L.) is mediated by the concerted action of (1,4)-beta-D-mannan endohydrolase and beta-D-mannosidase (PMID 16771710).
  - forward direction; tissue seedling; pH 4.75, 30 °C; kcat 12.9 ± 1.2 s^-1, kcat/Km(Galactomannan) 80.9 ± 6.9 l g^-1 s^-1, concentration(unknown compound) 2e-09 to 4e-09 M, Km(Galactomannan) 0.2 ± 0.02 mg/ml

Reaction: H2O + Galactomannan <-> hydrolyzed Galactomannan (SABIO-RK)
MetaNetX Reaction: MNXR133242